Estrone
Rattus norvegicus, Comparative Toxicogenomics Database, MeSH D004970

Estrone binds to protein:
- Afp (PMID 23013281)
- Esr2 (PMID 19913605)

Estrone results in increased expression of mRNA:
- Dmbt1 (PMID 15564322)
- Selp (PMID 22903158)

Estrone results in increased activity of protein:
- Esr1 (PMID 11750080)
- Esr2 (PMID 8650195)

Estrone results in decreased expression of mRNA:
- Icam1, Vcam1 (PMID 22903158)

Estrone results in decreased expression of protein:
- Itgam, Itgax (PMID 22903158)

Estrone affects the phosphorylation of protein:
- Mapk1, Mapk3 (PMID 20870566)

Estrone results in increased phosphorylation of protein:
- Mapk1, Mapk3 (PMID 22230296)

Estrone results in increased expression of protein:
- Prl (PMID 3780563)

Interactions in context:
- ABCC8 protein results in increased susceptibility to Estrone (PMID 19095654)
- Fulvestrant inhibits the reaction [Estrone results in increased expression of DMBT1 mRNA] (PMID 15564322)
- Estrone inhibits the reaction [16 alpha-iodoestradiol binds to ESR2 protein] (PMID 9048584)
- Estrone inhibits the reaction [Estradiol binds to ESR2 protein] (PMID 8650195)
- Estrone inhibits the reaction [Estradiol binds to ESR2 protein alternative form] (PMID 9492041)
- Estrone inhibits the reaction [Lipopolysaccharides results in increased expression of ITGAM protein] (PMID 22903158)
- Estrone inhibits the reaction [Lipopolysaccharides results in increased expression of ITGAX protein] (PMID 22903158)
- 4,4,',4'',4'''-(carbonylbis(imino-5,1,3-benzenetriylbis(carbonylimino)))tetrakis(benzene-1,3-disulfonate) inhibits the reaction [Estrone results in increased phosphorylation of MAPK1 protein] (PMID 22230296)
- 4-ethylphenol analog affects the reaction [Estrone affects the phosphorylation of MAPK1 protein] (PMID 20870566)
- 4-nonylphenol analog affects the reaction [Estrone affects the phosphorylation of MAPK1 protein] (PMID 20870566)
- 4-octylphenol analog affects the reaction [Estrone affects the phosphorylation of MAPK1 protein] (PMID 20870566)
- 4-propylphenol affects the reaction [Estrone affects the phosphorylation of MAPK1 protein] (PMID 20870566)
- bisphenol A affects the reaction [Estrone affects the phosphorylation of MAPK1 protein] (PMID 20870566)
- NF023 inhibits the reaction [Estrone results in increased phosphorylation of MAPK1 protein] (PMID 22230296)
- Nystatin inhibits the reaction [Estrone results in increased phosphorylation of MAPK1 protein] (PMID 22230296)
- Pertussis Toxin inhibits the reaction [Estrone results in increased phosphorylation of MAPK1 protein] (PMID 22230296)
- 4,4,',4'',4'''-(carbonylbis(imino-5,1,3-benzenetriylbis(carbonylimino)))tetrakis(benzene-1,3-disulfonate) inhibits the reaction [Estrone results in increased phosphorylation of MAPK3 protein] (PMID 22230296)
- 4-ethylphenol analog affects the reaction [Estrone affects the phosphorylation of MAPK3 protein] (PMID 20870566)
- 4-nonylphenol analog affects the reaction [Estrone affects the phosphorylation of MAPK3 protein] (PMID 20870566)
- 4-octylphenol analog affects the reaction [Estrone affects the phosphorylation of MAPK3 protein] (PMID 20870566)
- 4-propylphenol affects the reaction [Estrone affects the phosphorylation of MAPK3 protein] (PMID 20870566)
- bisphenol A affects the reaction [Estrone affects the phosphorylation of MAPK3 protein] (PMID 20870566)
- NF023 inhibits the reaction [Estrone results in increased phosphorylation of MAPK3 protein] (PMID 22230296)
- Nystatin inhibits the reaction [Estrone results in increased phosphorylation of MAPK3 protein] (PMID 22230296)
- Pertussis Toxin inhibits the reaction [Estrone results in increased phosphorylation of MAPK3 protein] (PMID 22230296)
- Estrone inhibits the reaction [KN 62 results in decreased activity of NR1I3 protein] (PMID 11075820)

Effects on cell and tissue processes:
- [indole-3-carbinol affects estrogen metabolic process] which results in increased abundance of Estrone, in Serum (PMID 17297389)
- [[Diethylhexyl Phthalate co-treated with procymidone] results in increased positive regulation of estrogen secretion] which results in increased secretion of Estrone, in Plasma (PMID 34051340)
- [pronamide results in increased positive regulation of estrogen secretion] which results in increased secretion of Estrone, in Serum (PMID 25846364)
- [Linuron affects steroid metabolic process] which results in increased abundance of Estrone, in Plasma (PMID 36410587)
